MNXR163270: reaction in the MetaNetX namespace

Reaction: 42 Acetylglucosamine--N-acetylmuramoyl-(tetrapeptide) diphospho-undecaprenol dimer with L-(gly)5-D cross-link strand length 6 (MNXM1092423) + 33 WTA40r ala (MNXM1092477) = 100 Peptidoglycan bound wall teichoic acid (alanine charged) (MNXM1092479)
Not balanced or not checked.
Compounds:
- Acetylglucosamine--N-acetylmuramoyl-(tetrapeptide) diphospho-undecaprenol dimer with L-(gly)5-D cross-link strand length 6 (MNXM1092423; biggM:PG_ST)
- WTA40r ala (MNXM1092477; biggM:WTA40r_ala)
- Peptidoglycan bound wall teichoic acid (alanine charged) (MNXM1092479; biggM:WTA40raPG)

The same reaction in each source database:
- BiGG WTAPGT1: Peptidoglycan bound wall teichoic acid (alanine charged) = 0.42 Acetylglucosamine--N-acetylmuramoyl-(tetrapeptide) diphospho-undecaprenol dimer with L-(gly)5-D cross-link strand length 6 + 0.33 WTA40r_ala
